6 reactions in ModelSEED biochemistry, ordered through shared intermediates.

1. acetyl-CoA:phosphate acetyltransferase (rxn00173): Phosphate + Acetyl-CoA <=> CoA + Acetylphosphate. EC 2.3.1.8; dG'0 2.9 +/- 0.2 kcal/mol (openTECR)
2. L-cysteate:2-oxoglutarate aminotransferase (rxn01757): 2-Oxoglutarate + L-Cysteate <=> L-Glutamate + 3-Sulfopyruvate. EC 2.6.1.1; dG'0 -2.0 +/- 0.5 kcal/mol (eQuilibrator)
3. sulfopyruvate carboxy-lyase (rxn04026): H+ + 3-Sulfopyruvate => CO2 + Sulfoacetaldehyde. EC 4.1.1.79
4. acetyl-phosphate:sulfite S-acetyltransferase (acyl-phosphate hydrolysing, 2-oxoethyl-forming) (rxn03923): Phosphate + Sulfoacetaldehyde => Sulfite + Acetylphosphate. EC 2.3.3.15
5. L-cysteate bisulfite-lyase (deaminating) (rxn07450): H2O + L-Cysteate => NH3 + Pyruvate + Sulfite. EC 4.4.1.25
6. sulfolactate dehydrogenase (rxn22089): Acceptor + RS-3-Sulfolactate <=> 3-Sulfopyruvate + Donor-H2. EC 1.1.1.-

Name of this MetaCyc pathway: superpathway of sulfolactate degradation
Classes: Sulfolactate Degradation; Sulfur Compound Metabolism; Inorganic Nutrient Metabolism; Degradation/Utilization/Assimilation
Contains: sulfoacetaldehyde degradation I; sulfolactate degradation II; sulfolactate degradation III